Reaction catalysed:
- (S)-2,3,4,5-tetrahydrodipicolinate + NAD(+) + H2O = (2S,4S)-4-hydroxy-2,3,4,5-tetrahydrodipicolinate + NADH + H(+)
- (S)-2,3,4,5-tetrahydrodipicolinate + NADP(+) + H2O = (2S,4S)-4-hydroxy-2,3,4,5-tetrahydrodipicolinate + NADPH + H(+)
Rhea reactions: (S)-2,3,4,5-tetrahydrodipicolinate + NAD(+) + H2O = (2S,4S)-4-hydroxy-2,3,4,5-tetrahydrodipicolinate + NADH + H(+) (RHEA:35323); (S)-2,3,4,5-tetrahydrodipicolinate + NADP(+) + H2O = (2S,4S)-4-hydroxy-2,3,4,5-tetrahydrodipicolinate + NADPH + H(+) (RHEA:35331)
Pathways recorded on its proteins:
- Amino-acid biosynthesis; L-lysine biosynthesis via DAP pathway; (S)-tetrahydrodipicolinate from L-aspartate (564)

Swiss-Prot proteins (564 in 561 organisms):
- Acaryochloris marina (strain MBIC 11017): dapB (B0CE31)
- Acidiphilium cryptum (strain JF-5): dapB (A5FXD9)
- Acinetobacter baumannii (strain AB0057): dapB (B7I2B0)
- Acinetobacter baumannii (strain AB307-0294): dapB (B7GV10)
- Acinetobacter baumannii (strain ACICU): dapB (B2I2G4)
- Acinetobacter baumannii (strain ATCC 17978 / DSM 105126 / CIP 53.77 / LMG 1025 / NCDC KC755 / 5377): dapB (A3MA87)
- Acinetobacter baumannii (strain AYE): dapB (B0VA26)
- Acinetobacter baumannii (strain SDF): dapB (B0VPZ8)
- Acinetobacter baylyi (strain ATCC 33305 / BD413 / ADP1): dapB (Q6F6R2)
- Actinobacillus pleuropneumoniae serotype 3 (strain JL03): dapB (B0BNW4)
- Actinobacillus pleuropneumoniae serotype 5b (strain L20): dapB (A3N048)
- Actinobacillus pleuropneumoniae serotype 7 (strain AP76): dapB (B3H1A7)
- Actinobacillus succinogenes (strain ATCC 55618 / DSM 22257 / CCUG 43843 / 130Z): dapB (A6VPE4)
- Aeromonas salmonicida (strain A449): dapB (A4SLF8)
- Afipia carboxidovorans (strain ATCC 49405 / DSM 1227 / KCTC 32145 / OM5) (Oligotropha carboxidovorans): dapB (B6JCI8)
- Agrobacterium fabrum (strain C58 / ATCC 33970) (Agrobacterium tumefaciens (strain C58)): dapB (Q8UIV8)
- Akkermansia muciniphila (strain ATCC BAA-835 / DSM 22959 / JCM 33894 / BCRC 81048 / CCUG 64013 / CIP 107961 / Muc): dapB (B2UMF1)
- Aliarcobacter butzleri (strain RM4018) (Arcobacter butzleri): dapB (A8EWI3)
- Aliivibrio fischeri (strain ATCC 700601 / ES114) (Vibrio fischeri): dapB (Q5E7N0)
- Aliivibrio fischeri (strain MJ11) (Vibrio fischeri): dapB (B5FA64)
- Aliivibrio salmonicida (strain LFI1238) (Vibrio salmonicida (strain LFI1238)): dapB (B6ENC8)
- Alkalilimnicola ehrlichii (strain ATCC BAA-1101 / DSM 17681 / MLHE-1): dapB (Q0A7E5)
- Alkaliphilus metalliredigens (strain QYMF): dapB (A6TT16)
- Alkaliphilus oremlandii (strain OhILAs) (Clostridium oremlandii (strain OhILAs)): dapB (A8MF41)
- Anaeromyxobacter dehalogenans (strain 2CP-C): dapB (Q2IGX0)
- Anaeromyxobacter dehalogenans (strain ATCC BAA-258 / DSM 21875 / 2CP-1): dapB (B8JAN4)
- Anaeromyxobacter sp. (strain Fw109-5): dapB (A7H774)
- Anaeromyxobacter sp. (strain K): dapB (B4UHF2)
- Anaplasma marginale (strain St. Maries): dapB (Q5PA93)
- Aquifex aeolicus (strain VF5): dapB (O67061)
- Arabidopsis thaliana (Mouse-ear cress): DAPB1 (O80574), DAPB2 (Q8LB01)
- Archaeoglobus fulgidus (strain ATCC 49558 / DSM 4304 / JCM 9628 / NBRC 100126 / VC-16): dapB (O29353)
- Aromatoleum aromaticum (strain DSM 19018 / LMG 30748 / EbN1) (Azoarcus sp. (strain EbN1)): dapB (Q5P1G6)
- Azotobacter vinelandii (strain DJ / ATCC BAA-1303): dapB (C1DFM1)
- Bacillus anthracis: dapB (Q81SU0)
- Bacillus anthracis (strain A0248): dapB (C3P5Q2)
- Bacillus anthracis (strain CDC 684 / NRRL 3495): dapB (C3L8Q7)
- Bacillus cereus (strain 03BB102): dapB (C1EN29)
- Bacillus cereus (strain AH187): dapB (B7HL46)
- Bacillus cereus (strain AH820): dapB (B7JH17)
- Bacillus cereus (strain ATCC 10987 / NRS 248): dapB (Q73AW1)
- Bacillus cereus (strain ATCC 14579 / DSM 31 / CCUG 7414 / JCM 2152 / NBRC 15305 / NCIMB 9373 / NCTC 2599 / NRRL B-3711): dapB (Q81FP4)
- Bacillus cereus (strain B4264): dapB (B7HHT6)
- Bacillus cereus (strain G9842): dapB (B7IPB0)
- Bacillus cereus (strain Q1): dapB (B9IVQ5)
- Bacillus cereus (strain ZK / E33L): dapB (Q63DK0)
- Bacillus cytotoxicus (strain DSM 22905 / CIP 110041 / 391-98 / NVH 391-98): dapB (A7GN70)
- Bacillus licheniformis (strain ATCC 14580 / DSM 13 / JCM 2505 / CCUG 7422 / NBRC 12200 / NCIMB 9375 / NCTC 10341 / NRRL NRS-1264 / Gibson 46): dapB (Q65I50)
- Bacillus mycoides (strain KBAB4) (Bacillus weihenstephanensis): dapB (A9VME3)
- Bacillus pumilus (strain SAFR-032): dapB (A8FEI3)
- Bacillus subtilis (strain 168): dapB (P42976)
- Bacillus thuringiensis (strain Al Hakam): dapB (A0RBY6)
- Bacillus thuringiensis subsp. konkukian (strain 97-27): dapB (Q6HL23)
- Bacillus velezensis (strain DSM 23117 / BGSC 10A6 / LMG 26770 / FZB42) (Bacillus amyloliquefaciens subsp. plantarum): dapB (A7Z600)
- Bartonella bacilliformis (strain ATCC 35685 / KC583 / Herrer 020/F12,63): dapB (A1UTM3)
- Bartonella henselae (strain ATCC 49882 / DSM 28221 / CCUG 30454 / Houston 1) (Rochalimaea henselae): dapB (Q6G2G3)
- Bartonella quintana (strain Toulouse) (Rochalimaea quintana): dapB (Q6FZ13)
- Bartonella tribocorum (strain DSM 28219 / CCUG 45778 / CIP 105476 / IBS 506): dapB (A9IXE5)
- Bdellovibrio bacteriovorus (strain ATCC 15356 / DSM 50701 / NCIMB 9529 / HD100): dapB (Q6MRM8)
- Beijerinckia indica subsp. indica (strain ATCC 9039 / DSM 1715 / NCIMB 8712): dapB (B2IBR8)
- Beutenbergia cavernae (strain ATCC BAA-8 / DSM 12333 / CCUG 43141 / JCM 11478 / NBRC 16432 / NCIMB 13614 / HKI 0122): dapB (C5BWQ6)
- Bifidobacterium animalis subsp. lactis (strain AD011): dapB (B8DWI3)
- Bifidobacterium longum (strain NCC 2705): dapB (Q8G526)
- Bifidobacterium longum subsp. infantis (strain ATCC 15697 / DSM 20088 / JCM 1222 / NCTC 11817 / S12): dapB (B7GUF6)
- Blochmanniella floridana: dapB (Q7VQK8)
- Blochmanniella pennsylvanica (strain BPEN): dapB (Q493S0)
- Bordetella bronchiseptica (strain ATCC BAA-588 / NCTC 13252 / RB50) (Alcaligenes bronchisepticus): dapB (Q7WGH5)
- Bordetella parapertussis (strain 12822 / ATCC BAA-587 / NCTC 13253): dapB (Q7W510)
- Bordetella pertussis (strain Tohama I / ATCC BAA-589 / NCTC 13251): dapB (Q9X6Y9)
- Brachyspira hyodysenteriae (strain ATCC 49526 / WA1): dapB (C0R175)
- Bradyrhizobium diazoefficiens (strain JCM 10833 / BCRC 13528 / IAM 13628 / NBRC 14792 / USDA 110): dapB (Q89WK2)
- Bradyrhizobium sp. (strain BTAi1 / ATCC BAA-1182): dapB (A5E8K0)
- Bradyrhizobium sp. (strain ORS 278): dapB (A4YJP9)
- Brucella abortus (strain 2308): dapB (Q2YJN7)
- Brucella abortus biovar 1 (strain 9-941): dapB (Q576R4)
- Brucella melitensis biotype 1 (strain ATCC 23456 / CCUG 17765 / NCTC 10094 / 16M): dapB (Q8YDC8)
- Brucella suis biovar 1 (strain 1330): dapB (Q8FV07)
- Buchnera aphidicola subsp. Acyrthosiphon pisum (strain 5A): dapB (B8D8U7)
- Buchnera aphidicola subsp. Acyrthosiphon pisum (strain APS) (Acyrthosiphon pisum symbiotic bacterium): dapB (P57246)
- Buchnera aphidicola subsp. Acyrthosiphon pisum (strain Tuc7): dapB (B8D751)
- Buchnera aphidicola subsp. Baizongia pistaciae (strain Bp): dapB (P59474)
- Buchnera aphidicola subsp. Cinara cedri (strain Cc): dapB (Q057Y0)
- Buchnera aphidicola subsp. Schizaphis graminum (strain Sg): dapB (Q8K9Z5)
- Burkholderia ambifaria (strain ATCC BAA-244 / DSM 16087 / CCUG 44356 / LMG 19182 / AMMD) (Burkholderia cepacia (strain AMMD)): dapB (Q0BIB8)
- Burkholderia ambifaria (strain MC40-6): dapB (B1YT08)
- Burkholderia cenocepacia (strain ATCC BAA-245 / DSM 16553 / LMG 16656 / NCTC 13227 / J2315 / CF5610) (Burkholderia cepacia (strain J2315)): dapB (B4EEW4)
- Burkholderia cenocepacia (strain HI2424): dapB (A0K4H7)
- Burkholderia lata (strain ATCC 17760 / DSM 23089 / LMG 22485 / NCIMB 9086 / R18194 / 383): dapB (Q39JM8)
- Burkholderia mallei (strain ATCC 23344): dapB (Q62H17)
- Burkholderia mallei (strain NCTC 10229): dapB (A2S5J7)
- Burkholderia mallei (strain NCTC 10247): dapB (A3MPI2)
- Burkholderia mallei (strain SAVP1): dapB (A1V0H0)
- Burkholderia multivorans (strain ATCC 17616 / 249): dapB (A9AHB2)
- Burkholderia orbicola (strain AU 1054): dapB (Q1BZ73)
- Burkholderia orbicola (strain MC0-3): dapB (B1JVG6)
- Burkholderia pseudomallei (strain 1106a): dapB (A3NZB9)
- Burkholderia pseudomallei (strain 1710b): dapB (Q3JNM7)
- Burkholderia pseudomallei (strain 668): dapB (A3NDK8)
- Burkholderia pseudomallei (strain K96243): dapB (Q63QT3)
- Burkholderia thailandensis (strain ATCC 700388 / DSM 13276 / CCUG 48851 / CIP 106301 / E264): dapB (Q2SZ94)
- Burkholderia vietnamiensis (strain G4 / LMG 22486) (Burkholderia cepacia (strain R1808)): dapB (A4JBH8)
- Caldanaerobacter subterraneus subsp. tengcongensis (strain DSM 15242 / JCM 11007 / NBRC 100824 / MB4) (Thermoanaerobacter tengcongensis): dapB (Q8RBI6)
- Campylobacter concisus (strain 13826): dapB (A7ZB70)
- Campylobacter curvus (strain 525.92): dapB (A7GWC2)
- Campylobacter fetus subsp. fetus (strain 82-40): dapB (A0RMR7)
- Campylobacter hominis (strain ATCC BAA-381 / DSM 21671 / CCUG 45161 / LMG 19568 / NCTC 13146 / CH001A): dapB (A7I316)
- Campylobacter jejuni (strain RM1221): dapB (Q5HWX1)
- Campylobacter jejuni subsp. doylei (strain ATCC BAA-1458 / RM4099 / 269.97): dapB (A7H1R4)
- Campylobacter jejuni subsp. jejuni serotype O:2 (strain ATCC 700819 / NCTC 11168): dapB (Q9PIT2)
- Campylobacter jejuni subsp. jejuni serotype O:23/36 (strain 81-176): dapB (A1VXS5)
- Campylobacter jejuni subsp. jejuni serotype O:6 (strain 81116 / NCTC 11828): dapB (A8FJZ8)
- Campylobacter lari (strain RM2100 / D67 / ATCC BAA-1060): dapB (B9KDT6)
- Carboxydothermus hydrogenoformans (strain ATCC BAA-161 / DSM 6008 / Z-2901): dapB (Q3ACY8)
- Caulobacter vibrioides (strain ATCC 19089 / CIP 103742 / CB 15) (Caulobacter crescentus): dapB (Q9A2L1)
- Cereibacter sphaeroides (strain ATCC 17023 / DSM 158 / JCM 6121 / CCUG 31486 / LMG 2827 / NBRC 12203 / NCIMB 8253 / ATH 2.4.1.) (Rhodobacter sphaeroides): dapB (Q3IYU4)
- Cereibacter sphaeroides (strain ATCC 17025 / ATH 2.4.3) (Rhodobacter sphaeroides): dapB (A4WWP7)
- Cereibacter sphaeroides (strain ATCC 17029 / ATH 2.4.9) (Rhodobacter sphaeroides): dapB (A3PNF3)
- Cereibacter sphaeroides (strain KD131 / KCTC 12085) (Rhodobacter sphaeroides): dapB (B9KP40)
- Chelativorans sp. (strain BNC1): dapB (Q11CB4)
- Chlamydia abortus (strain DSM 27085 / S26/3) (Chlamydophila abortus): dapB (Q5L5G4)
- Chlamydia caviae (strain ATCC VR-813 / DSM 19441 / 03DC25 / GPIC) (Chlamydophila caviae): dapB (Q822G7)
- Chlamydia felis (strain Fe/C-56) (Chlamydophila felis): dapB (Q255G3)
- Chlamydia muridarum (strain MoPn / Nigg): dapB (Q9PK30)
- Chlamydia pneumoniae (Chlamydophila pneumoniae): dapB (Q9Z6L2)
- Chlamydia trachomatis serovar A (strain ATCC VR-571B / DSM 19440 / HAR-13): dapB (Q3KLZ2)
- Chlamydia trachomatis serovar D (strain ATCC VR-885 / DSM 19411 / UW-3/Cx): dapB (O84369)
- Chlorobaculum parvum (strain DSM 263 / NCIMB 8327) (Chlorobium vibrioforme subsp. thiosulfatophilum): dapB (B3QKY9)
- Chlorobaculum tepidum (strain ATCC 49652 / DSM 12025 / NBRC 103806 / TLS) (Chlorobium tepidum): dapB (Q8KBD8)
- Chlorobium chlorochromatii (strain CaD3): dapB (Q3APL9)
- Chlorobium limicola (strain DSM 245 / NBRC 103803 / 6330): dapB (B3EG74)
- Chlorobium luteolum (strain DSM 273 / BCRC 81028 / 2530) (Pelodictyon luteolum): dapB (Q3B619)
- Chlorobium phaeobacteroides (strain BS1): dapB (B3EN04)
- Chlorobium phaeobacteroides (strain DSM 266 / SMG 266 / 2430): dapB (A1BI80)
- Chlorobium phaeovibrioides (strain DSM 265 / 1930) (Prosthecochloris vibrioformis (strain DSM 265)): dapB (A4SD53)
- Chloroherpeton thalassium (strain ATCC 35110 / GB-78): dapB (B3QYM8)
- Christiangramia forsetii (strain DSM 17595 / CGMCC 1.15422 / KT0803) (Gramella forsetii): dapB (A0LZI4)
- Chromobacterium violaceum (strain ATCC 12472 / DSM 30191 / JCM 1249 / CCUG 213 / NBRC 12614 / NCIMB 9131 / NCTC 9757 / MK): dapB (Q7NX34)
- Chromohalobacter israelensis (strain ATCC BAA-138 / DSM 3043 / CIP 106854 / NCIMB 13768 / 1H11) (Chromohalobacter salexigens): dapB (Q1QSX7)
- Citrifermentans bemidjiense (strain ATCC BAA-1014 / DSM 16622 / JCM 12645 / Bem) (Geobacter bemidjiensis): dapB (B5EGX3)
- Citrobacter koseri (strain ATCC BAA-895 / CDC 4225-83 / SGSC4696): dapB (A8ALS4)
- Clavibacter michiganensis subsp. michiganensis (strain NCPPB 382): dapB (A5CSN2)
- Clavibacter sepedonicus (Clavibacter michiganensis subsp. sepedonicus): dapB (B0RGX5)
- Clostridium acetobutylicum (strain ATCC 824 / DSM 792 / JCM 1419 / IAM 19013 / LMG 5710 / NBRC 13948 / NRRL B-527 / VKM B-1787 / 2291 / W): dapB (Q97GI8)
- Clostridium botulinum (strain Alaska E43 / Type E3): dapB (B2V5A9)
- Clostridium botulinum (strain Eklund 17B / Type B): dapB (B2TS69)
- Clostridium novyi (strain NT): dapB (A0PZM2)
- Clostridium perfringens (strain 13 / Type A): dapB (Q8XJ55)
- Clostridium perfringens (strain ATCC 13124 / DSM 756 / JCM 1290 / NCIMB 6125 / NCTC 8237 / Type A): dapB (Q0TP54)
- Clostridium perfringens (strain SM101 / Type A): dapB (Q0SRS4)
- Clostridium tetani (strain Massachusetts / E88): dapB (Q891S2)
- Colwellia psychrerythraea (strain 34H / ATCC BAA-681) (Vibrio psychroerythus): dapB (Q47YI6)
- Corynebacterium aurimucosum (strain ATCC 700975 / DSM 44827 / CIP 107346 / CN-1) (Corynebacterium nigricans): dapB (C3PH06)
- Corynebacterium diphtheriae (strain ATCC 700971 / NCTC 13129 / Biotype gravis): dapB (Q6NGP2)
- Corynebacterium efficiens (strain DSM 44549 / YS-314 / AJ 12310 / JCM 11189 / NBRC 100395): dapB (Q8RQN0)
- Corynebacterium glutamicum (strain ATCC 13032 / DSM 20300 / JCM 1318 / BCRC 11384 / CCUG 27702 / LMG 3730 / NBRC 12168 / NCIMB 10025 / NRRL B-2784 / 534): dapB (P40110)
- Corynebacterium glutamicum (strain R): dapB (A4QEY0)
- Corynebacterium jeikeium (strain K411): dapB (Q4JV62)
- Corynebacterium urealyticum (strain ATCC 43042 / DSM 7109): dapB (B1VDC2)
- Coxiella burnetii (strain CbuG_Q212) (Coxiella burnetii (strain Q212)): dapB (B6J2F3)
- Coxiella burnetii (strain CbuK_Q154) (Coxiella burnetii (strain Q154)): dapB (B6J4U6)
- Coxiella burnetii (strain Dugway 5J108-111): dapB (A9KC25)
- Coxiella burnetii (strain RSA 331 / Henzerling II): dapB (A9NA71)
- Coxiella burnetii (strain RSA 493 / Nine Mile phase I): dapB (P24703)
- Cronobacter sakazakii (strain ATCC BAA-894) (Enterobacter sakazakii): dapB (A7MI96)
- Cupriavidus metallidurans (strain ATCC 43123 / DSM 2839 / NBRC 102507 / CH34) (Ralstonia metallidurans): dapB (Q1LJ29)
- Cupriavidus necator (strain ATCC 17699 / DSM 428 / KCTC 22496 / NCIMB 10442 / H16 / Stanier 337) (Ralstonia eutropha): dapB (Q0K705)
- Cupriavidus pinatubonensis (strain JMP 134 / LMG 1197) (Cupriavidus necator (strain JMP 134)): dapB (Q46XD7)
- Cupriavidus taiwanensis (strain DSM 17343 / BCRC 17206 / CCUG 44338 / CIP 107171 / LMG 19424 / R1) (Ralstonia taiwanensis (strain LMG 19424)): dapB (B3R6R4)
- Cutibacterium acnes (strain DSM 16379 / KPA171202) (Propionibacterium acnes): dapB (Q6A7P7)
- Cyanothece sp. (strain PCC 7425 / ATCC 29141): dapB (B8HRK9)
- Dechloromonas aromatica (strain RCB): dapB (Q47HI9)
- Dehalococcoides mccartyi (strain ATCC BAA-2100 / JCM 16839 / KCTC 5957 / BAV1): dapB (A5FQT3)
- Dehalococcoides mccartyi (strain ATCC BAA-2266 / KCTC 15142 / 195) (Dehalococcoides ethenogenes (strain 195)): dapB (Q3Z7V5)
- Dehalococcoides mccartyi (strain CBDB1): dapB (Q3ZXV5)
- Desulfitobacterium hafniense (strain DSM 10664 / DCB-2): dapB (B8FQZ3)
- Desulfitobacterium hafniense (strain Y51): dapB (Q24UK0)
- Desulfotalea psychrophila (strain LSv54 / DSM 12343): dapB (Q6AR64)
- Desulfovibrio desulfuricans (strain ATCC 27774 / DSM 6949 / MB): dapB (B8J0P9)
- Dictyoglomus thermophilum (strain ATCC 35947 / DSM 3960 / H-6-12): dapB (B5YEB2)
- Dictyoglomus turgidum (strain DSM 6724 / Z-1310): dapB (B8E2S7)
- Dinoroseobacter shibae (strain DSM 16493 / NCIMB 14021 / DFL 12): dapB (A8LL24)
- Ectopseudomonas mendocina (strain ymp) (Pseudomonas mendocina): dapB (A4XYF4)
- Edwardsiella ictaluri (strain 93-146): dapB (C5B7N2)
- Ehrlichia canis (strain Jake): dapB (Q3YRP2)
- Ehrlichia chaffeensis (strain ATCC CRL-10679 / Arkansas): dapB (Q2GH22)
- Ehrlichia ruminantium (strain Gardel): dapB (Q5FFT0)
- Ehrlichia ruminantium (strain Welgevonden): dapB (Q5HAV4)
- Enterobacter sp. (strain 638): dapB (A4W6E7)
- Enterococcus faecalis (strain ATCC 700802 / V583): dapB (Q834S6)
- Erwinia tasmaniensis (strain DSM 17950 / CFBP 7177 / CIP 109463 / NCPPB 4357 / Et1/99): dapB (B2VH06)
- Escherichia coli (strain 55989 / EAEC): dapB (B7L4F3)
- Escherichia coli (strain ATCC 8739 / DSM 1576 / NBRC 3972 / NCIMB 8545 / WDCM 00012 / Crooks): dapB (B1IRE5)
- Escherichia coli (strain K12 / DH10B): dapB (B1XBF6)
- Escherichia coli (strain K12 / MC4100 / BW2952): dapB (C4ZPV7)
- Escherichia coli (strain K12): dapB (P04036)
- Escherichia coli (strain SE11): dapB (B6HYX9)
- Escherichia coli (strain SMS-3-5 / SECEC): dapB (B1LFW1)
- Escherichia coli (strain UTI89 / UPEC): dapB (Q1RGH0)
- Escherichia coli O127:H6 (strain E2348/69 / EPEC): dapB (B7UI76)
- Escherichia coli O139:H28 (strain E24377A / ETEC): dapB (A7ZHC0)
- Escherichia coli O157:H7: dapB (P58209)
- Escherichia coli O157:H7 (strain EC4115 / EHEC): dapB (B5YYC3)
- Escherichia coli O17:K52:H18 (strain UMN026 / ExPEC): dapB (B7N7Q5)
- Escherichia coli O1:K1 / APEC: dapB (A1A780)
- Escherichia coli O45:K1 (strain S88 / ExPEC): dapB (B7MAF2)
- Escherichia coli O6:H1 (strain CFT073 / ATCC 700928 / UPEC): dapB (Q8FLB4)
- Escherichia coli O6:K15:H31 (strain 536 / UPEC): dapB (Q0TLW0)
- Escherichia coli O7:K1 (strain IAI39 / ExPEC): dapB (B7NHD5)
- Escherichia coli O8 (strain IAI1): dapB (B7M0C7)
- Escherichia coli O81 (strain ED1a): dapB (B7MNN7)
- Escherichia coli O9:H4 (strain HS): dapB (A7ZVX9)
- Escherichia fergusonii (strain ATCC 35469 / DSM 13698 / CCUG 18766 / IAM 14443 / JCM 21226 / LMG 7866 / NBRC 102419 / NCTC 12128 / CDC 0568-73): dapB (B7LWM1)
- Exiguobacterium artemiae (strain DSM 17290 / CCUG 55495 / CIP 109462 / JCM 13490 / 255-15) (Exiguobacterium sibiricum): dapB (B1YJ40)
- Exiguobacterium sp. (strain ATCC BAA-1283 / AT1b): dapB (C4L2D3)
- Geobacillus kaustophilus (strain HTA426): dapB (Q5KXW6)
- Geobacillus thermodenitrificans (strain NG80-2): dapB (A4IQ67)
- Geobacter metallireducens (strain ATCC 53774 / DSM 7210 / GS-15): dapB (Q39Z66)
- Geobacter sp. (strain M21): dapB (C6E9Q8)
- Geobacter sulfurreducens (strain ATCC 51573 / DSM 12127 / PCA): dapB (Q74GT5)
- Geotalea daltonii (strain DSM 22248 / JCM 15807 / FRC-32) (Geobacter daltonii): dapB (B9M381)
- Geotalea uraniireducens (strain Rf4) (Geobacter uraniireducens): dapB (A5GD90)
- Gillisella ampelina (strain ATCC BAA-846 / DSM 112012 / S4) (Agrobacterium vitis): dapB (B9JYQ3)
- Glaesserella parasuis serovar 5 (strain SH0165) (Haemophilus parasuis): dapB (B8F8Q1)
- Gloeobacter violaceus (strain ATCC 29082 / PCC 7421): dapB (Q7NLC0)
- Gloeothece citriformis (strain PCC 7424) (Cyanothece sp. (strain PCC 7424)): dapB (B7KBV6)
- Gluconacetobacter diazotrophicus (strain ATCC 49037 / DSM 5601 / CCUG 37298 / CIP 103539 / LMG 7603 / PAl5): dapB (A9HE99)
- Gluconobacter oxydans (strain 621H) (Gluconobacter suboxydans): dapB (Q5FSK8)
- Granulibacter bethesdensis (strain ATCC BAA-1260 / CGDNIH1): dapB (Q0BPE6)
- Haemophilus ducreyi (strain 35000HP / ATCC 700724): dapB (Q7VLM6)
- Haemophilus influenzae (strain 86-028NP): dapB (Q4QKM7)
- Haemophilus influenzae (strain ATCC 51907 / DSM 11121 / KW20 / Rd): dapB (P45153)
- Haemophilus influenzae (strain PittEE): dapB (A5UCB3)
- Haemophilus influenzae (strain PittGG): dapB (A5UF10)
- Hahella chejuensis (strain KCTC 2396): dapB (Q2SMM6)
- Halalkalibacterium halodurans (strain ATCC BAA-125 / DSM 18197 / FERM 7344 / JCM 9153 / C-125) (Bacillus halodurans): dapB (Q9KC93)
- Haloarcula marismortui (strain ATCC 43049 / DSM 3752 / JCM 8966 / VKM B-1809) (Halobacterium marismortui): dapB (Q5V5D5)
- Halorhodospira halophila (strain DSM 244 / SL1) (Ectothiorhodospira halophila (strain DSM 244 / SL1)): dapB (A1WX29)
- Helicobacter acinonychis (strain Sheeba): dapB (Q17XF1)
- Helicobacter hepaticus (strain ATCC 51449 / 3B1): dapB (Q7VIW7)
- Helicobacter pylori (strain ATCC 700392 / 26695) (Campylobacter pylori): dapB (P94844)
- Helicobacter pylori (strain DSM 105292 / G27): dapB (B5Z6N2)
- Helicobacter pylori (strain HPAG1): dapB (Q1CU21)
- Helicobacter pylori (strain J99 / ATCC 700824) (Campylobacter pylori J99): dapB (Q9ZLW6)
- Helicobacter pylori (strain P12): dapB (B6JL92)
- Helicobacter pylori (strain Shi470): dapB (B2UTX8)
- Herminiimonas arsenicoxydans: dapB (A4G8E2)
- Histophilus somni (strain 129Pt) (Haemophilus somnus): dapB (Q0I3N1)
- Histophilus somni (strain 2336) (Haemophilus somnus): dapB (B0UU27)
- Idiomarina loihiensis (strain ATCC BAA-735 / DSM 15497 / L2-TR): dapB (Q5QXL5)
- Janthinobacterium sp. (strain Marseille) (Minibacterium massiliensis): dapB (A6T235)
- Klebsiella pneumoniae: dapB (P45415)
- Klebsiella pneumoniae subsp. pneumoniae (strain ATCC 700721 / MGH 78578): dapB (A6T4H8)
- Klebsiella variicola (strain 342) (Klebsiella pneumoniae): dapB (B5Y210)
- Lactiplantibacillus plantarum (strain ATCC BAA-793 / NCIMB 8826 / WCFS1) (Lactobacillus plantarum): dapB (Q88W01)
- Lactobacillus acidophilus (strain ATCC 700396 / NCK56 / N2 / NCFM): dapB (Q5FKQ8)
- Lactobacillus helveticus (strain DPC 4571): dapB (A8YUT4)
- Lactococcus lactis subsp. cremoris (strain MG1363): dapB (A2RJS9)
- Lactococcus lactis subsp. cremoris (strain SK11): dapB (Q02Y20)
- Lactococcus lactis subsp. lactis (strain IL1403) (Streptococcus lactis): dapB (Q9CFC0)
- Laribacter hongkongensis (strain HLHK9): dapB (C1D7H9)
- Lawsonia intracellularis (strain PHE/MN1-00): dapB (Q1MRS7)
- Legionella pneumophila (strain Corby): dapB (A5I9V1)
- Legionella pneumophila (strain Lens): dapB (Q5X090)
- Legionella pneumophila (strain Paris): dapB (Q5X8U7)
- Legionella pneumophila subsp. pneumophila (strain Philadelphia 1 / ATCC 33152 / DSM 7513): dapB (Q5ZZ80)
- Leptospira borgpetersenii serovar Hardjo-bovis (strain JB197): dapB (Q04U79)
- Leptospira borgpetersenii serovar Hardjo-bovis (strain L550): dapB (Q053P2)
- Leptospira interrogans serogroup Icterohaemorrhagiae serovar Lai (strain 56601): dapB (Q8F133)
- Leptospira interrogans serogroup Icterohaemorrhagiae serovar copenhageni (strain Fiocruz L1-130): dapB (Q72U21)
- Ligilactobacillus salivarius (strain UCC118) (Lactobacillus salivarius): dapB (Q1WU20)
- Limosilactobacillus fermentum (strain NBRC 3956 / LMG 18251) (Lactobacillus fermentum): dapB (B2GC12)
- Listeria innocua serovar 6a (strain ATCC BAA-680 / CLIP 11262): dapB (Q92AA1)
- Listeria monocytogenes serotype 4a (strain HCC23): dapB (B8DC19)

This is EC 1.17.1.8, 4-hydroxy-tetrahydrodipicolinate reductase.
Other names: dihydrodipicolinate reductase
Class: Oxidoreductases (EC 1.-.-.-) > Acting on CH or CH2 groups (EC 1.17.-.-) > With NAD(+) or NADP(+) as acceptor (EC 1.17.1.-)
Comments:
- The substrate of the enzyme was initially thought to be (S)-2,3-dihydrodipicolinate, and the enzyme was classified accordingly as EC 1.3.1.26.
- Later studies of the enzyme from the bacterium Escherichia coli have suggested that the actual substrate of the enzyme is (2S,4S)-4-hydroxy-2,3,4,5-tetrahydrodipicolinate, and that its activity includes a dehydration step, and thus the enzyme has been reclassified as 4-hydroxy-tetrahydrodipicolinate reductase.
- However, the identity of the substrate is still controversial, as more recently it has been suggested that it may be (S)-2,3-dihydrodipicolinate after all.
- Formerly EC 1.3.1.26. (part 1 of 2)
